Reaction: ethanol (MNXM1108092) + N,N-dimethyl-4-nitrosoaniline (MNXM2697) = 4-(hydroxylamino)-N,N-dimethylaniline (MNXM2616) + acetaldehyde (MNXM75)
Mass and charge balanced.
Compounds:
- ethanol (MNXM1108092; chebi:16236), C2H6O, charge 0, SMILES CCO
- N,N-dimethyl-4-nitrosoaniline (MNXM2697; chebi:59990), C8H10N2O, charge 0, SMILES CN(C)C1=CC=C(N=O)C=C1
- 4-(hydroxylamino)-N,N-dimethylaniline (MNXM2616; chebi:59991), C8H12N2O, charge 0, SMILES CN(C)C1=CC=C(NO)C=C1
- acetaldehyde (MNXM75; chebi:15343), C2H4O, charge 0, SMILES CC=O

The same reaction in each source database:
- KEGG: Ethanol + N,N-Dimethyl-4-nitrosoaniline <=> Acetaldehyde + 4-(Hydroxylamino)-N,N-dimethylaniline
- Rhea: N,N-dimethyl-4-nitrosoaniline + ethanol = 4-(hydroxylamino)-N,N-dimethylaniline + acetaldehyde
- SABIO-RK: Ethanol + N,N-Dimethyl-4-nitrosoaniline = Acetaldehyde + 4-(Hydroxylamino)-N,N-dimethylaniline
- ModelSEED: H+ + Ethanol + N,N-Dimethyl-4-nitrosoaniline = Acetaldehyde + 4-(Hydroxylamino)-N,N-dimethylaniline

Names: ethanol:N,N-dimethyl-4-nitrosoaniline oxidoreductase; NDMA-dependent alcohol dehydrogenase; R09552; nicotinoprotein alcohol dehydrogenase; np-ADH; alcohol dehydrogenase (nicotinoprotein)
EC numbers: 1.1.99.36 (alcohol dehydrogenase (nicotinoprotein))
Source identifiers: KEGG R09552, Rhea 27538, SABIO-RK 14240, ModelSEED rxn16396
MetaNetX MNXR112971
